Reaction: H2O + Bis(5'-adenosyl) pentaphosphate <-> ATP + ADP (SABIO-RK)

Arabidopsis thaliana: In phosphorous-containing anhydrides (EC 3.6.1), NUDT26 (Q9CAF2). Source: Molecular characterization of organelle-type Nudix hydrolases in Arabidopsis (PMID 18815383).
  - H2O + Bis(5'-adenosyl) pentaphosphate => ADP + ATP; tissue leaf; cofactor Mg2+
Arabidopsis thaliana: 8-oxo-dGTP diphosphatase (EC 3.6.1.55), NUDT25 (Q9C6Z2). Source: AtNUDX1, an 8-oxo-7,8-dihydro-2'-deoxyguanosine 5'-triphosphate pyrophosphohydrolase, is responsible for eliminating oxidized nucleotides in Arabidopsis (PMID 17804481).
  - H2O + Bis(5'-adenosyl) pentaphosphate => ATP + ADP; cofactor Mg2+